S-adenosyl-L-methionine biosynthesis in Buchnera aphidicola subsp. Acyrthosiphon pisum (strain 5A)

Class: Amino-acid biosynthesis

Sub-pathway: S-adenosyl-L-methionine from L-methionine
Step 1 of 1: S-adenosylmethionine synthase, gene metK (BUAP5A_401), UniProt B8D9I9, EC 2.5.1.6
  L-methionine + ATP + H2O = S-adenosyl-L-methionine + phosphate + diphosphate [RHEA:21080]
  Cofactors: Mg(2+), K(+)
  Location: Cytoplasm
  Evidence for the pathway: by sequence model
